One subsystem of iCstrKCNa01FB23 (BioModels MODEL2304270005), a genome-scale metabolic model of Corynebacterium striatum: 14 reactions and 12 genes.

1. Alpha-D-glucose cytidylyltransferase, EC 2.7.7.33
   CTP + D-Glucose 1-phosphate + H+ <-> Diphosphate + CDP-glucose  (cytosol)

2. CDP glucose 4 6 dehydratase, EC 4.2.1.45
   CDP-glucose -> H2O + CDP-4-dehydro-6-deoxy-D-glucose  (cytosol)

3. Glucose-1-phosphate thymidylyltransferase, EC 2.7.7.24
   DTTP + D-Glucose 1-phosphate + H+ -> DTDPglucose + Diphosphate  (cytosol)
   Genes: WP_086892194

4. DTDPglucose 4,6-dehydratase, EC 4.2.1.46
   DTDPglucose -> DTDP-4-dehydro-6-deoxy-D-glucose + H2O  (cytosol)
   Genes: WP_086890349 or WP_086892192

5. DTDP-4-dehydrorhamnose 3,5-epimerase, EC 5.1.3.13
   DTDP-4-dehydro-6-deoxy-D-glucose -> DTDP-4-dehydro-6-deoxy-L-mannose  (cytosol)

6. DTDP-4-dehydrorhamnose reductase, EC 1.1.1.133
   DTDP-4-dehydro-6-deoxy-L-mannose + H+ + NADPH -> DTDP-L-rhamnose + NADP+  (cytosol)
   Genes: WP_086892193

7. DTDP-4-dehydrorhamnose reductase, EC 1.1.1.133
   DTDP-L-rhamnose + NADP+ <-> DTDP-4-dehydro-6-deoxy-L-mannose + H+ + NADPH  (cytosol)
   Genes: WP_086892193

8. UTP-glucose-1-phosphate uridylyltransferase (irreversible), EC 2.7.7.9
   D-Glucose 1-phosphate + H+ + UTP -> Diphosphate + UDPglucose  (cytosol)
   Genes: WP_086891747

9. UDPglucose 4-epimerase, EC 5.1.3.2
   UDPglucose <-> UDPgalactose  (cytosol)
   Genes: WP_086891230

10. UDPglucose 6-dehydrogenase, EC 1.1.1.22
   H2O + 2 NAD+ + UDPglucose -> 3 H+ + 2 NADH + UDP-D-glucuronate  (cytosol)
   Genes: WP_086890620

11. Mannose 1 phosphate guanylyltransferase, EC 2.7.7.13
   GTP + H+ + D-Mannose 1-phosphate -> GDP-D-mannose + Diphosphate  (cytosol)
   Genes: WP_086891861

12. Phosphomannomutase, EC 5.4.2.8
   D-Mannose 1-phosphate <-> D-Mannose 6-phosphate  (cytosol)
   Genes: WP_086891858 or WP_086892051

13. UDP-N-acetylglucosamine diphosphorylase, EC 2.7.7.23
   N-Acetyl-D-glucosamine 1-phosphate + H+ + UTP -> Diphosphate + UDP-N-acetyl-D-glucosamine  (cytosol)
   Genes: WP_086891708

14. UDP-N-acetyl-D-glucosamine 2-epimerase (Hydrolysis), EC 5.1.3.7
   H2O + UDP-N-acetyl-D-glucosamine -> N-Acetyl-D-mannosamine + H+ + UDP  (cytosol)
   Genes: WP_086890954

Genes: WP_086892194, WP_086891747, WP_086891861, WP_086891858, WP_086892051, WP_086892193, WP_086890349, WP_086892192, WP_086890954, WP_086891708, WP_086891230, WP_086890620

Subsystem: O-Antigen nucleotide sugar biosynthesis